# Clofibric acid
KEGG compound C13700

[Properties]
  Formula: C10H11ClO3
  Exact mass: 214.0397
  Mol weight: 214.64

[Comment]
  Same as: D07723

[Cross-references]
  CAS: 882-09-7
  PubChem: 586289
  PDB-CCD: E0O[PDBj]
  NIKKAJI: J7.154D
